dehydro-D-arabinono-1,4-lactone biosynthesis

Organism: Saccharomyces cerevisiae S288C
Source: YeastPathways SGD 22.5

Reactions in order:
1. reaction without a stored equation (RXN3O-9798)
2. reaction without a stored equation (RXN3O-9797)
3. oxygen + D-arabinono-1,4-lactone => dehydro-D-arabinono-1,4-lactone + hydrogen peroxide (EC 1.1.3.37; 1.1.3.37-RXN)
   enzyme: D-arabinono-1,4-lactone oxidase, encoded by ALO1 (YML086C); evidence: experimental, PMID 10094636, 369458, 10508108
   follows step 1

Genes (3): ALO1, ARA2, ARA1

Identifier: PWY3O-6-1
Synonyms: previously called D-erythroascorbate (erythroascorbate, erythroascorbic acid) biosynthesis
Pathway class: Vitamin Biosynthesis
References: PMID 10094636, 17151466, 17097644, 11281285

Summary:
Please note. There is a history of disagreement regarding the name of the 5-carbon product. It has been called D-erythroascorbic acid (D-erythroascorbate) in the literature [PMID 17097644, 17151466, 10094636, 11281285]. However, in May 2008, the International Union of Biochemistry and Molecular Biology (IUBMB) changed the name from D-erythroascorbic acid to dehydro-D-arabinono-1,4-lactone because D-erythroascorbic acid is a 6-carbon compound (CAS registry number: 5776-48-7; formula: C6H8O6), and not a 5-carbon compound as indicated in the literature (see 

http://www.chemqmul.ac.uk/iubmb/enzyme/EC1/1/3/37.html.) Based on IUBMB's advice ChEBI changed the name of the compound from D-erythroascorbic acid to dehydro-D-arabinono-1,4-lactone as well (see http://www.ebi.ac.uk/chebi/searchFreeText.do?searchString=17803).
